Organism: Vibrio cholerae serotype O1 (strain M66-2)

Member: Beta-hexosaminidase, gene nagZ (VCM66_0650), UniProt C3LSU7, EC 3.2.1.52
  Hydrolysis of terminal non-reducing N-acetyl-D-hexosamine residues in N-acetyl-beta-D-hexosaminides.
  Location: Cytoplasm
  Evidence for the pathway: by sequence model

Pathway: peptidoglycan recycling (cell wall biogenesis) in Vibrio cholerae serotype O1 (strain M66-2).
